Organism: Anoxybacillus flavithermus WK1
Source: RegPrecise 3
Regulator type: RNA regulatory element
Size: 1 genes in 1 operons
Method: comparative genomics reconstruction; positions are relative to the first gene's start codon

Regulated operons:
- ykoY. Element: TTTCCTTCACAAAGG... at -32 (score 72.4). Genes: ykoY (Aflv_2033): Membrane protein TerC, possibly involved in tellurium resistance.

Regulon: yybP-ykoY regulon
Regulator family: RF00080
Regulog: yybP-ykoY - Bacillales
